Pathway: heparan sulfate biosynthesis
Organism: Ciona savignyi (Pacific transparent sea squirt)

Class: Glycan metabolism

Member: Xylosyltransferase, gene xt, UniProt Q5QQ54, EC 2.4.2.26
  L-seryl-[protein] + UDP-alpha-D-xylose = 3-O-(beta-D-xylosyl)-L-seryl-[protein] + UDP + H(+) [RHEA:50192]
  Cofactors: a divalent metal cation
  Location: Endoplasmic reticulum membrane; Single-pass type II membrane protein. Golgi apparatus membrane; Single-pass type II membrane protein
